ZKSCAN1 (zinc finger with KRAB and SCAN domains 1)
Homo sapiens, CollecTRI2

Regulator class: DNA-binding transcription factor
Content: signed links from curated resources and from text mining of abstracts (ExTRI2); counts in brackets are statements of an increase or a decrease

Activated targets (12):
- ABCB1 (ATP binding cassette subfamily B member 1): ExTRI2 (2 up, 0 down); PMID 30126848, 24515389
- ABCC1 (ATP binding cassette subfamily C member 1 (ABCC1 blood group)): ExTRI2 (2 up, 0 down); PMID 30126848, 24515389
- ANXA2 (annexin A2): ExTRI2; PMID 26622672
- ANXA5 (annexin A5): ExTRI2; PMID 25818780
- BCL2 (BCL2 apoptosis regulator): ExTRI2 (5 up, 0 down); PMID 27698826, 30126848, 24515389, 26722429
- BIRC5 (baculoviral IAP repeat containing 5): ExTRI2 (2 up, 0 down); PMID 27698826
- FSCN1 (fascin actin-bundling protein 1): ExTRI2; PMID 25818780, 26622672
- ICAM1 (intercellular adhesion molecule 1): ExTRI2; PMID 24824930
- MMP2 (matrix metallopeptidase 2): ExTRI2 (2 up, 0 down); PMID 24824930
- MMP9 (matrix metallopeptidase 9): ExTRI2 (2 up, 0 down); PMID 24824930
- PGP (phosphoglycolate phosphatase): ExTRI2 (2 up, 0 down); PMID 30126848, 24515389
- XIAP (X-linked inhibitor of apoptosis): ExTRI2; PMID 26722429

Repressed targets (6):
- BAX (BCL2 associated X, apoptosis regulator): ExTRI2 (0 up, 2 down); PMID 24515389, 26722429
- CASP3 (caspase 3): ExTRI2; PMID 26722429
- TIMP1 (TIMP metallopeptidase inhibitor 1): ExTRI2; PMID 24824930
- DLC1 (DLC1 Rho GTPase activating protein): ExTRI2; PMID 33439397
- MIR185 (microRNA 185): ExTRI2 (0 up, 4 down); PMID 30126848
- PDXK (pyridoxal kinase): ExTRI2; PMID 26622672

Targets with no sign in the literature, given a positive sign by the database's default rules (8):
- BRAF (B-Raf proto-oncogene, serine/threonine kinase): ExTRI2; PMID 27923066
- SACK1A (scaffolding CK1 anchoring protein A): ExTRI2; PMID 32010565
- NF1 (neurofibromin 1): ExTRI2; PMID 27923066
- KRAS (KRas proto-oncogene, GTPase): ExTRI2; PMID 27923066
- SLTM (SAFB like transcription modulator): ExTRI2; PMID 27923066
- HNRNPA2B1 (heterogeneous nuclear ribonucleoprotein A2/B1): ExTRI2; PMID 25818780
- EGFR (epidermal growth factor receptor): ExTRI2; PMID 27923066
- ANXA1 (annexin A1): ExTRI2; PMID 25818780
